NMT2: pathway-derived functional interactions
Reactome functional interaction network. Organism: Homo sapiens.

- NMT2 acts on [catalysis] GNAT1, NOS3.